Regulated entity: TLE3
Type: protein
Organism: Homo sapiens
Identifier: Q04726
Protein name: Transducin-like enhancer protein 3

Curated causal relations that act on it:
1. PHF12 (PHD finger protein 12) up-regulates the activity of TLE3 by binding.
  Evidence (PMID 11390640; Homo sapiens, HEK-293 cell): We have cloned and characterized a new member of the PHD zinc finger family called Pf1 that interacts with two global transcription corepressors: mSin3A and TLE. Pf1 interacts with TLE. The Groucho/TLE proteins are members of an abundant corepressor family, and we hypothesized that Pf1 might interact with TLE family members. Together, these data suggest that in the absence of interactions with mSin3A, Gal4-Pf1 (102–273 L212P/A216P)-dependent repression can be attributed to interaction with endogenous TLE.
2. XIAP (E3 ubiquitin-protein ligase XIAP) up-regulates the activity of TLE3 by ubiquitination.
  Evidence (PMID 22304967; Homo sapiens): These findings suggest that TLE3 ubiquitylation by XIAP may be required during Wnt pathway activation to facilitate its dissociation from TCF/Lef, allowing subsequent beta-catenin binding and transcriptional activation.